a cis,cis-delta19,37-3-hydroxy-C56:2-[acp] (cpd28416) in ModelSEED biochemistry

formula C70H132N3O10PR2S, charge 0; SMILES *[NH2+][C@@H](COP(=O)([O-])OCC(C)(C)[C@@H](O)C(=O)NCCC(=O)NCCSC(=O)C[C@H](O)CCCCCCCCCCCCCCC/C=C\CCCCCCCCCCCCCCCC/C=C\CCCCCCCCCCCCCCCCCC)C(*)=O

Synonyms: a cis,cis-delta 19,37-3-hydroxy-C56:2-[acyl-carrier-protein]; cis-cis-D19-37-3-hydroxyC56-2-ACPs

MetaCyc cis-cis-D19-37-3-hydroxyC56-2-ACPs

Formed in:
- NADPH + H+ + a cis,cis-delta19,37-3-oxo-C56:2-[acp] <=> NADP + a cis,cis-delta19,37-3-hydroxy-C56:2-[acp] (rxn26648, EC 1.1.1.100)
Consumed in:
- a cis,cis-delta19,37-3-hydroxy-C56:2-[acp] <=> H2O + a trans-delta2-cis,cis-delta19,37-C56:3-[acp] (rxn26657)